Lipid Peroxidation
Key event 1511, AOP-Wiki

Level of organisation: Molecular
Upstream events: Increase, Oxidative Stress
Downstream events: Protein Adduct Formation; General Apoptosis

Part of:
- CYP2E1 activation and formation of protein adducts leading to neurodegeneration (AOP 260, as key event)

How it works:
Lipid peroxidation is the direct damage to lipids in the membrane of the cell or the membranes of the organelles inside the cells. Ultimately the membranes will break due to the build-up damage in the lipids This is mainly caused by oxidants which attack lipids specifically, since these contain carbon-carbon double bonds. During lipid peroxidation several lipid radicals are formed in a chain reaction. These reactions can interfere and stimulate each other. Antioxidants, such as vitamin E, can react with lipid peroxy radicals to prevent further damage in the cell. Main products of the lipid peroxidation reaction are lipid hydroperoxides, malondialdehyde and 4-hydroxynonenal.

How it is measured or detected:
Proteomics is a tool which can be used for the detection of 4-hydroxynonenal modified proteins. Mitochondrial and cytosolic proteins are subjected to 2D SDS-PAGE and are separated based on the size and pH. With the use of a polyclonal antibody against 4-hydroxynonenal which has an immunofluorescence tag the modified proteins can be detected. The proteins of interest on the SDS-PAGE gel can be cut out and cleaned. Cleaning is necessary since the identification is done by a MALDI-TOF MS analysis.

References:
Ayala, A., Muñoz, M. F. & Argüelles, S. Lipid peroxidation: Production, metabolism, and signaling mechanisms of malondialdehyde and 4-hydroxy-2-nonenal. Oxidative Medicine and Cellular Longevity 2014, (2014)
Andringa, K. K., Udoh, U. S., Landar, A. & Bailey, S. M. Proteomic analysis of 4-hydroxynonenal (4-HNE) modified proteins in liver mitochondria from chronic ethanol-fed rats. Redox Biol. 2, 1038–1047 (2014)
Smathers, R. L., Galligan, J. J., Stewart, B. J. & Petersen, D. R. Overview of lipid peroxidation products and hepatic protein modification in alcoholic liver disease. in Chemico-Biological Interactions 192, 107–112 (2011)